Pathway: UMP biosynthesis via de novo pathway
Organism: Pseudomonas aeruginosa (strain ATCC 15692 / DSM 22644 / CIP 104116 / JCM 14847 / LMG 12228 / 1C / PRS 101 / PAO1)

Class: Pyrimidine metabolism

Sub-pathway: (S)-dihydroorotate from bicarbonate
Step 1 of 3: Carbamoyl phosphate synthase small chain, gene carA (PA4758), UniProt P38098, EC 6.3.5.5
  hydrogencarbonate + L-glutamine + 2 ATP + H2O = carbamoyl phosphate + L-glutamate + 2 ADP + phosphate + 2 H(+) [RHEA:18633]
  L-glutamine + H2O = L-glutamate + NH4(+) [RHEA:15889]
  Function: Small subunit of the glutamine-dependent carbamoyl phosphate synthetase (CPSase). CPSase catalyzes the formation of carbamoyl phosphate from the ammonia moiety of glutamine, carbonate, and phosphate donated by ATP, constituting the first step of 2 biosynthetic pathways, one leading to arginine and/or urea and the other to pyrimidine nucleotides. The small subunit (glutamine amidotransferase) binds and cleaves glutamine to supply the large subunit with the substrate ammonia.
  Evidence for the pathway: by sequence model
Step 1 of 3: Carbamoyl phosphate synthase large chain, gene carB (PA4756), UniProt P38100, EC 6.3.4.16, 6.3.5.5
  hydrogencarbonate + L-glutamine + 2 ATP + H2O = carbamoyl phosphate + L-glutamate + 2 ADP + phosphate + 2 H(+) [RHEA:18633]
  hydrogencarbonate + NH4(+) + 2 ATP = carbamoyl phosphate + 2 ADP + phosphate + 2 H(+) [RHEA:18029]
  Cofactors: Mg(2+), Mn(2+)
  Function: Large subunit of the glutamine-dependent carbamoyl phosphate synthetase (CPSase). CPSase catalyzes the formation of carbamoyl phosphate from the ammonia moiety of glutamine, carbonate, and phosphate donated by ATP, constituting the first step of 2 biosynthetic pathways, one leading to arginine and/or urea and the other to pyrimidine nucleotides. The large subunit (synthetase) binds the substrates ammonia (free or transferred from glutamine from the small subunit), hydrogencarbonate and ATP and carries out an ATP-coupled ligase reaction, activating hydrogencarbonate by forming carboxy phosphate which reacts with ammonia to form carbamoyl phosphate.
  Evidence for the pathway: by sequence model
Step 2 of 3: Aspartate carbamoyltransferase catalytic subunit, gene pyrB (PA0402), UniProt Q59653, EC 2.1.3.2
  carbamoyl phosphate + L-aspartate = N-carbamoyl-L-aspartate + phosphate + H(+) [RHEA:20013]
  Function: Catalyzes the condensation of carbamoyl phosphate and aspartate to form carbamoyl aspartate and inorganic phosphate, the committed step in the de novo pyrimidine nucleotide biosynthesis pathway.
  Evidence for the pathway: by sequence model
Step 3 of 3: Dihydroorotase, gene pyrC (PA3527), UniProt P72170, EC 3.5.2.3
  (S)-dihydroorotate + H2O = N-carbamoyl-L-aspartate + H(+) [RHEA:24296]
  Cofactors: Zn(2+)
  Evidence for the pathway: by sequence model

Sub-pathway: orotate from (S)-dihydroorotate (quinone route)
Step 1 of 1: Dihydroorotate dehydrogenase (quinone), gene pyrD (PA3050), UniProt Q9HZF8, EC 1.3.5.2
  (S)-dihydroorotate + a quinone = orotate + a quinol [RHEA:30187]
  Cofactors: FMN
  Location: Cell membrane; Peripheral membrane protein
  Evidence for the pathway: by sequence model

Sub-pathway: UMP from orotate
Step 1 of 2: Orotate phosphoribosyltransferase, gene pyrE (PA5331), UniProt P50587, EC 2.4.2.10
  orotidine 5'-phosphate + diphosphate = orotate + 5-phospho-alpha-D-ribose 1-diphosphate [RHEA:10380]
  Cofactors: Mg(2+)
  Evidence for the pathway: by sequence model
Step 2 of 2: Orotidine 5'-phosphate decarboxylase, gene pyrF (PA2876), UniProt Q59654, EC 4.1.1.23
  orotidine 5'-phosphate + H(+) = UMP + CO2 [RHEA:11596]
  Function: Catalyzes the decarboxylation of orotidine 5'-monophosphate (OMP) to uridine 5'-monophosphate (UMP).
  Evidence for the pathway: by sequence model
